Data on one enzyme class from the literature (BRENDA)
Reaction: (2E,6E)-farnesyl diphosphate = (-)-alpha-isocomene + diphosphate
Substrates and products in Matricaria chamomilla var. recutita: (2E,6E)-farnesyl diphosphate -> alpha-isocomene + diphosphate (MrTPS2 shows a broader sesquiterpene product spectrum with the angular triquinane, alpha-isocomene, being the main compound. The enzyme produces detectable amounts of three other triquinanes, beta-isocomene, silphinene and modeph-2-ene. Like MrTPS1 it also produces (E)-beta-caryophyllene and alpha-humulene, but in low amounts) [Irmisch 2012]
Source tissue in Matricaria chamomilla var. recutita: leaf (only weakly expressed) [Irmisch 2012]; root (mainly expressed in roots) [Irmisch 2012]; stem (only weakly expressed) [Irmisch 2012]
Reaction and mechanism in Matricaria chamomilla: (2E,6E)-farnesyl diphosphate = (-)-alpha-isocomene + diphosphate (reaction proceeds through caryophyllyl and presilphiperfolanyl cations and involves the protonation of a stable (-)-(E)-beta-caryophyllene intermediate) [Hong 2013]
Substrates and products in Matricaria chamomilla: (2E,6E)-farnesyl diphosphate -> (-)-alpha-isocomene + diphosphate (reaction mechanism most likely involves repeated cycles of protonation/deprotonation of a neutral (-)-(E)-beta-caryophyllene intermediate. The deprotonation of the final isocomyl carbocation can occur either at C1 or C13, resulting in the main product alpha-isocomene and the minor product beta-isocomene) [Hong 2013]
Variants in Matricaria chamomilla: Y512F (mutant produces (E)-beta-caryophyllene and alpha-humulene, not isocomene) [Hong 2013]

Enzyme: EC 4.2.3.136: alpha-isocomene synthase.
Class: Lyases > Carbon-oxygen lyases > Acting on phosphates
Synonyms: MrTPS2, TPS2
Protein in Matricaria chamomilla var. recutita: studied in [Irmisch 2012]
Names used in Matricaria chamomilla var. recutita: MrTPS2 [Irmisch 2012]
Protein in Matricaria chamomilla: I6R4V5 (var. recutita) [Hong 2013]
Names used in Matricaria chamomilla: TPS2 [Hong 2013]

References:
[Irmisch 2012] Irmisch, S.; Krause, S.T.; Kunert, G.; Gershenzon, J.; Degenhardt, J.; Koellner, T.G. The organ-specific expression of terpene synthase genes contributes to the terpene hydrocarbon composition of chamomile essential oils (2012), BMC Plant Biol., 12, 84.
[Hong 2013] Hong, Y.J.; Irmisch, S.; Wang, S.C.; Garms, S.; Gershenzon, J.; Zu, L.; Koellner, T.G.; Tantillo, D.J. Theoretical and experimental analysis of the reaction mechanism of MrTPS2, a triquinane-forming sesquiterpene synthase from chamomile (2013), Chemistry, 19, 13590-13600.